C21-steroid hormone metabolism in Mesocricetus auratus (Golden hamster)

Class: Lipid metabolism

Member: Cholesterol side-chain cleavage enzyme, mitochondrial, gene CYP11A1, UniProt Q9EPT4, EC 1.14.15.6
  6 reduced [adrenodoxin] + cholesterol + 3 O2 + 6 H(+) => 4-methylpentanal + pregnenolone + 6 oxidized [adrenodoxin] + 4 H2O [RHEA:35739]
  2 reduced [adrenodoxin] + cholesterol + O2 + 2 H(+) => (22R)-hydroxycholesterol + 2 oxidized [adrenodoxin] + H2O [RHEA:34335]
  (22R)-hydroxycholesterol + 2 reduced [adrenodoxin] + O2 + 2 H(+) => (20R,22R)-20,22-dihydroxycholesterol + 2 oxidized [adrenodoxin] + H2O [RHEA:34339]
  (20R,22R)-20,22-dihydroxycholesterol + 2 reduced [adrenodoxin] + O2 + 2 H(+) => 4-methylpentanal + pregnenolone + 2 oxidized [adrenodoxin] + 2 H2O [RHEA:34343]
  Cofactors: heme
  Location: Mitochondrion inner membrane; Peripheral membrane protein
  Evidence for the pathway: by similarity
